# SURP and G-patch domain-containing protein 2
KEGG ortholog K13166
Symbol: SUGP2, SFRS14

[Functional classification]
KEGG Orthology (KO) > Brite Hierarchies > Protein families: genetic information processing > Spliceosome
Spliceosome > Other splicing related proteins > Spliceosome associated proteins (SAPs) > SR proteins

[Genes in model organisms]
Homo sapiens (human): SUGP2
Mus musculus (house mouse): Sugp2
Rattus norvegicus (rat): Sugp2

[References]
Sampson ND and Hewitt JE. SF4 and SFRS14, two related putative splicing factors on human chromosome 19p13.11. Gene 305:91-100 (2003) doi:10.1016/S0378-1119(02)01230-1
